FAD biosynthesis in Methanosarcina acetivorans (strain ATCC 35395 / DSM 2834 / JCM 12185 / C2A)

Class: Cofactor biosynthesis

Sub-pathway: FAD from FMN
Step 1 of 1: FAD synthase, gene ribL (MA_1820), UniProt Q8TPT5, EC 2.7.7.2
  FMN + ATP + H(+) = FAD + diphosphate [RHEA:17237]
  Cofactors: a divalent metal cation
  Evidence for the pathway: by sequence model
